CHAMP1 (zinc finger protein 828)
Signalling relations curated in SPIKE. Organism: Homo sapiens.

Upstream: ATM regulates (effect not stated) CHAMP1 by phosphorylation [Bennetzen 2010, PMID 20164059]